Organisms with evidence: Escherichia coli str. K-12 substr. MG1655
Source: MetaCyc

Reactions in order:
1. H+ + formate => CO2 + H2
   enzyme: formate hydrogenlyase complex [Escherichia coli], encoded by fdhF (b4079) + hycE (b2721) + hycB (b2724) + hycG (b2719) + hycF (b2720) + hycC (b2723) + hycD (b2722); located in inner membrane (sensu Gram-negative Bacteria), periplasm (sensu Gram-negative Bacteria), cytosol

Genes (7): fdhF, hycE, hycB, hycG, hycF, hycC, hycD

This is the pathway hydrogen production V

Identifier: PWY-6772
Pathway class: Hydrogen Production
Expected taxonomic range: Archaea; Bacteria
